Reaction: H2O + 5-Fluoro-L-kynurenine <-> L-Alanine + 5-Fluoroanthranilate (SABIO-RK)
MetaNetX Reaction: MNXR133441

Pseudomonas fluorescens: kynureninase (EC 3.7.1.3), kynU (P83788). Source: The mechanism of kynurenine hydrolysis catalyzed by kynureninase (PMID 118164).
  - H2O + 5-Fluoro-L-kynurenine => L-Alanine + 5-Fluoroanthranilate; rate law Michaelis-Menten; pH 8, 25 °C; Vmax 0.0001533 mol s^-1 g^-1, concentration(unknown compound) 0.087 mg/ml, Km(5-Fluoro-L-kynurenine) 4.8e-05 M